Organism: Homo sapiens

Regulation collected from pathway and interaction resources:
1. Binding partners, no direction known: FBXW7 [HPRD, SPIKE; PMID 16169070]; ZFYVE9 [HPRD, SPIKE; PMID 15231748, 16189514]

Intercellular roles and location: intracellular

Target: SUMF2
Identifier: Q8NBJ7
Protein name: Inactive C-alpha-formylglycine-generating enzyme 2